Adrenal Hyperplasia Type 3 or Congenital Adrenal Hyperplasia Due to 21-Hydroxylase Deficiency
Source: PathBank, through Pathway Commons. Organism: Homo sapiens.
Pathway Commons derived these pairs by rule from the database's reactions. Any PMIDs belong to those reactions, and may not test the pair.

Network:
- AKR1C4 catalyses a step that precedes the step catalysed by AKR1D1 [PMID 18624455, 21570127].
- AKR1D1 catalyses a step that precedes the step catalysed by AKR1C4 [PMID 7508385, 11158055, 12543708, 12604236, 18624455].
- CYP11A1 catalyses a step that precedes the step catalysed by CYP17A1.
- CYP11B1 catalyses a step that precedes the step catalysed by CYP11B2.
- CYP17A1 catalyses a step that precedes the step catalysed by CYP11A1; CYP21A2 [PMID 1864962, 3038528, 3487786, 7893148, 10406467, 16541276 and 3 more]; HSD3B1 [PMID 1944309, 2243100, 2770297, 9536209, 9931027, 10406467 and 15 more].
- CYP21A2 catalyses a step that precedes the step catalysed by CYP17A1, HSD11B2, HSD3B1, HSD3B2.
- HSD3B1 catalyses a step that precedes the step catalysed by CYP17A1 [PMID 1714904, 1944309, 2243100, 2770297, 2843762, 8550762 and 8 more]; CYP21A2 [PMID 1496017, 1864962, 1944309, 2243100, 2770297, 3038528 and 6 more].
- HSD3B2 catalyses a step that precedes the step catalysed by HSD11B2.
- Each of Dihydrocortisol, 5beta-dihydroaldosterone is consumed under control of AKR1C4, AKR1D1.
- Each of 3a,21-Dihydroxy-5b-pregnane-11,20-dione, 11b,21-Dihydroxy-5b-pregnane-3,20-dione, tetrahydrocortisol, Urocortisone is consumed under control of AKR1C4.
- 11b,17a,21-Trihydroxypreg-nenolone is consumed under control of HSD3B2.
- Each of 11b-Hydroxyprogesterone, dioxygen is consumed under control of CYP21A2.
- Each of 21-Deoxycortisol, electron donor is consumed under control of CYP17A1, CYP21A2.
- Each of (20R,22R)-20,22-dihydroxycholesterol, 22b-Hydroxycholesterol, (20R)-17alpha,20-dihydroxycholesterol is consumed under control of CYP11A1.
- 20-hydroxycholesterol is consumed under control of CYP11A1, CYP17A1.
- acceptor is consumed under control of CYP17A1.
- Each of NAD(+), 21-hydroxypregnenolone is consumed under control of HSD3B1.
- cholesterol is consumed under control of CYP11A1 [PMID 3024157, 9578606, 10888668, 11226075, 16054388, 16199348 and 2 more].
- 18-hydroxycorticosterone is consumed under control of CYP11B2 [PMID 1594605, 2256920, 2592361, 9177280, 9360501, 9625333 and 2 more].
- pregnenolone is consumed under control of CYP17A1 [PMID 1714904, 2843762, 7893148, 8550762, 9326943, 9435441 and 14 more]; CYP21A2; HSD3B1 [PMID 1944309, 2243100, 2770297, 12832414, 16023337, 16054388].
- corticosterone is consumed under control of CYP11B1, HSD11B2.
- cortisone is consumed under control of AKR1D1 [PMID 25500266].
- 11-deoxycorticosterone is consumed under control of CYP11B1 [PMID 11196410, 16054388].
- progesterone is consumed under control of AKR1D1 [PMID 18624455, 30928400]; CYP11B2; CYP17A1 [PMID 1714904, 2843762, 7893148, 8550762, 9326943, 9435441 and 12 more]; CYP21A2 [PMID 1496017, 1864962, 3038528, 3267225, 3487786, 8518786 and 7 more].
- 3alpha-hydroxy-5beta-pregnan-20-one is consumed under control of AKR1C4 [PMID 12604236].
- 17alpha-hydroxyprogesterone is consumed under control of CYP11B1; CYP21A2 [PMID 1864962, 3038528, 3487786, 16541276, 18381579, 18381580 and 1 more].
- cortisol is consumed under control of AKR1D1 [PMID 21276783, 30928400]; HSD11B2 [PMID 1885595, 2889032, 7859916, 11673786, 15466942, 17515840 and 3 more]; HSD3B2.
- 17,21-dihydroxy-5beta-pregnane-3,11,20-trione is consumed under control of AKR1C4 [PMID 8543560]; AKR1D1.
- 17alpha,21-dihydroxypregnenolone is consumed under control of CYP11B1, CYP21A2, HSD3B1.
- 11-deoxycortisol is consumed under control of CYP11B1 [PMID 1594605, 1741400, 2022736, 2592361, 8506298, 8768848 and 8 more].
- 17alpha-hydroxypregnenolone is consumed under control of CYP21A2; HSD3B1 [PMID 1944309, 2243100, 2770297, 12205101, 12832414].
- 5alpha-pregnane-3,20-dione is consumed under control of AKR1C4 [PMID 7382504, 10998348, 12604236]; AKR1D1.
- Tetrahydrocorticosterone is consumed under control of AKR1C4, HSD11B1.
- Dihydrocortisol is used to produce cortisol, tetrahydrocortisol.
- Each of 3a,21-Dihydroxy-5b-pregnane-11,20-dione, 11-dehydrocorticosterone is used to produce 21-Hydroxy-5b-pregnane-3,11,20-trione.
- 11b,17a,21-Trihydroxypreg-nenolone is used to produce cortisol.
- 11b,21-Dihydroxy-5b-pregnane-3,20-dione is used to produce Tetrahydrocorticosterone.
- 11b-Hydroxyprogesterone is used to produce acceptor, corticosterone.
- 21-Deoxycortisol is used to produce 11b-Hydroxyprogesterone, acceptor, cortisol, electron donor.
- (20R,22R)-20,22-dihydroxycholesterol is used to produce 4-methylpentanal, pregnenolone [PMID 3024157, 9578606, 21636783].
- 20-hydroxycholesterol is used to produce (20R)-17alpha,20-dihydroxycholesterol, (20R,22R)-20,22-dihydroxycholesterol.
- electron donor is used to produce 11-deoxycorticosterone, 11-deoxycortisol, 17alpha-hydroxypregnenolone, 17alpha-hydroxyprogesterone, 21-hydroxypregnenolone, acceptor, corticosterone, cortisol, water.
- acceptor is used to produce 11b-Hydroxyprogesterone, electron donor.
- dioxygen is used to produce 11-deoxycorticosterone, acceptor, water.
- NAD(+) is used to produce NADH, hydron, progesterone.
- cholesterol is used to produce 20-hydroxycholesterol [PMID 1525048]; 22b-Hydroxycholesterol.
- 18-hydroxycorticosterone is used to produce aldosterone [PMID 2256920, 2592361].
- pregnenolone is used to produce 21-hydroxypregnenolone, NADH, acceptor, hydron; progesterone [PMID 16023337]; 17alpha-hydroxypregnenolone [PMID 7893148, 10406467].
- corticosterone is used to produce 11-dehydrocorticosterone, 11b,21-Dihydroxy-5b-pregnane-3,20-dione; 18-hydroxycorticosterone [PMID 2256920, 2592361].
- Each of cortisone, Urocortisone is used to produce 17,21-dihydroxy-5beta-pregnane-3,11,20-trione.
- 11-deoxycorticosterone is used to produce corticosterone [PMID 1741400, 2592361].
- progesterone is used to produce 11b-Hydroxyprogesterone, 5alpha-pregnane-3,20-dione, acceptor, water; 11-deoxycorticosterone [PMID 3038528, 3487786, 16541276, 18381579, 18381580]; 17alpha-hydroxyprogesterone [PMID 7893148, 10406467].
- 3alpha-hydroxy-5beta-pregnan-20-one is used to produce 5alpha-pregnane-3,20-dione.
- 17alpha-hydroxyprogesterone is used to produce 21-Deoxycortisol, acceptor; 11-deoxycortisol [PMID 3038528, 3487786, 16541276, 18381579, 18381580].
- cortisol is used to produce 11b,17a,21-Trihydroxypreg-nenolone, Dihydrocortisol; cortisone [PMID 1885595, 2889032, 7859916, 11673786, 15466942].
- 17,21-dihydroxy-5beta-pregnane-3,11,20-trione is used to produce Urocortisone, cortisone.
- 17alpha,21-dihydroxypregnenolone is used to produce 11-deoxycortisol, 11b,17a,21-Trihydroxypreg-nenolone, 17alpha-hydroxypregnenolone.
- 21-hydroxypregnenolone is used to produce 11-deoxycorticosterone.
- tetrahydrocortisol is used to produce Dihydrocortisol.
- 11-deoxycortisol is used to produce cortisol [PMID 1741400, 2592361, 9536209, 15755848].
- 17alpha-hydroxypregnenolone is used to produce 17alpha-hydroxyprogesterone [PMID 12205101]; 17alpha,21-dihydroxypregnenolone.
- 5alpha-pregnane-3,20-dione is used to produce 3alpha-hydroxy-5beta-pregnan-20-one, progesterone.
- 22b-Hydroxycholesterol is used to produce (20R,22R)-20,22-dihydroxycholesterol.
- (20R)-17alpha,20-dihydroxycholesterol is used to produce 17alpha-hydroxypregnenolone, 4-methylpentanal.
- 5beta-dihydroaldosterone is used to produce 3alpha,11beta,21-Trihydroxy-20-oxo-5beta-pregnan-18-al, aldosterone.
- Tetrahydrocorticosterone is used to produce 11b,21-Dihydroxy-5b-pregnane-3,20-dione, 3a,21-Dihydroxy-5b-pregnane-11,20-dione.
- AKR1C4 controls production of 11b,21-Dihydroxy-5b-pregnane-3,20-dione, 17,21-dihydroxy-5beta-pregnane-3,11,20-trione, 21-Hydroxy-5b-pregnane-3,11,20-trione, 3alpha,11beta,21-Trihydroxy-20-oxo-5beta-pregnan-18-al, 3alpha-hydroxy-5beta-pregnan-20-one, 5alpha-pregnane-3,20-dione, Dihydrocortisol, Tetrahydrocorticosterone, Urocortisone, tetrahydrocortisol.
- AKR1D1 controls production of 17,21-dihydroxy-5beta-pregnane-3,11,20-trione, Dihydrocortisol, aldosterone, cortisol, cortisone, progesterone; 5alpha-pregnane-3,20-dione [PMID 18624455].
- CYP11A1 controls production of (20R,22R)-20,22-dihydroxycholesterol [PMID 3024157, 9578606]; 17alpha-hydroxypregnenolone, 20-hydroxycholesterol, 22b-Hydroxycholesterol; pregnenolone [PMID 11226075, 16054388, 16232916, 19900470]; 4-methylpentanal [PMID 16232916].
- CYP11B1 controls production of 11b,17a,21-Trihydroxypreg-nenolone, 18-hydroxycorticosterone, 21-Deoxycortisol; corticosterone [PMID 16054388]; cortisol [PMID 1741400, 2592361, 9536209, 16054388, 19900470, 22172629].
- CYP11B2 controls production of 11b-Hydroxyprogesterone; aldosterone [PMID 1741400, 2256920, 2592361, 12525251, 12783697, 15731365 and 4 more].
- CYP17A1 controls production of (20R)-17alpha,20-dihydroxycholesterol, 11b-Hydroxyprogesterone, acceptor, electron donor; 17alpha-hydroxyprogesterone [PMID 7893148, 10406467, 16030167, 17194026, 17386955, 21427057 and 1 more]; 17alpha-hydroxypregnenolone [PMID 7893148, 10406467, 16030167, 17194026, 17386955, 29100959].
- CYP21A2 controls production of 17alpha,21-dihydroxypregnenolone, 17alpha-hydroxypregnenolone, 21-hydroxypregnenolone, acceptor, corticosterone, cortisol, water; 11-deoxycorticosterone [PMID 1864962, 3038528, 3487786, 16541276, 17194026, 18381579 and 1 more]; 11-deoxycortisol [PMID 1864962, 3038528, 3487786, 16541276, 18381579, 18381580].
- HSD11B1 controls production of 3a,21-Dihydroxy-5b-pregnane-11,20-dione.
- HSD11B2 controls production of cortisone [PMID 1885595, 2889032, 7859916, 11673786, 15466942, 17515840 and 2 more]; 11-dehydrocorticosterone.
- HSD3B1 controls production of 11-deoxycorticosterone, 11-deoxycortisol, NADH, hydron; progesterone [PMID 1944309, 2243100, 2770297, 12832414, 16023337, 16054388]; 17alpha-hydroxyprogesterone [PMID 2243100, 12205101].
- HSD3B2 controls production of 11b,17a,21-Trihydroxypreg-nenolone, cortisol.
- 11b-Hydroxyprogesterone reacts with electron donor.
- 21-Deoxycortisol reacts with acceptor, electron donor.
- electron donor reacts with 17alpha-hydroxyprogesterone, dioxygen, pregnenolone, progesterone.
- dioxygen reacts with progesterone.
- NAD(+) reacts with pregnenolone.

Genes (11): AKR1C4, AKR1D1, CYP11A1, CYP11B1, CYP11B2, CYP17A1, CYP21A2, HSD11B1, HSD11B2, HSD3B1, HSD3B2
Small molecules (42): (20R)-17alpha,20-dihydroxycholesterol; (20R,22R)-20,22-dihydroxycholesterol; 11-dehydrocorticosterone; 11-deoxycorticosterone; 11-deoxycortisol; 11b,17a,21-Trihydroxypreg-nenolone; 11b,21-Dihydroxy-5b-pregnane-3,20-dione; 11b-Hydroxyprogesterone; 17,21-dihydroxy-5beta-pregnane-3,11,20-trione; 17alpha,21-dihydroxypregnenolone; 17alpha-hydroxypregnenolone; 17alpha-hydroxyprogesterone; 18-hydroxycorticosterone; 20-hydroxycholesterol; 21-Deoxycortisol; 21-Hydroxy-5b-pregnane-3,11,20-trione; 21-hydroxypregnenolone; 22b-Hydroxycholesterol; 3a,21-Dihydroxy-5b-pregnane-11,20-dione; 3alpha,11beta,21-Trihydroxy-20-oxo-5beta-pregnan-18-al; 3alpha-hydroxy-5beta-pregnan-20-one; 4-methylpentanal; 5alpha-pregnane-3,20-dione; 5beta-dihydroaldosterone; Dihydrocortisol; NAD(+); NADH; Tetrahydrocorticosterone; Urocortisone; acceptor; aldosterone; cholesterol; corticosterone; cortisol; cortisone; dioxygen; electron donor; hydron; pregnenolone; progesterone; tetrahydrocortisol; water